MNXR152217: murein lytic transglycosylase (murein4p3p) (periplasm)

Reaction: peptidoglycan dimer with tetrapeptide and tripepetide stems (meso diaminopimelate containing) = N-Acetyl-D-glucosamine(anhydrous)N-Acetylmuramyl-tripeptide + an N-acetyl-D-glucosamine-(anhydrous)-N-acetylmuramoyl-tetrapeptide
Not balanced or not checked.
Compounds:
- peptidoglycan dimer with tetrapeptide and tripepetide stems (meso diaminopimelate containing) (MNXM151682; metacycM:CPD0-2274), C71H111N13O40, charge -4, SMILES CC(=O)N[C@@H]1[C@@H](O[C@H](C)C(=O)N[C@@H](C)C(=O)N[C@H](CCC(=O)N[C@@H](CCC[C@@H]([NH3+])C(=O)[O-])C(=O)N[C@H](C)C(=O)[O-])C(=O)[O-])[C@H](O[C@@H]2O[C@H](CO)[C@@H](OC3O[C@H](CO)[C@@H](O[C@@H]4O[C@H](CO)[C@@H](O)[C@H](O)[C@H]4NC(C)=O)[C@H](O[C@H](C)C(=O)N[C@@H](C)C(=O)N[C@H](CCC(=O)N[C@@H](CCC[C@@H]([NH3+])C(=O)[O-])C(=O)[O-])C(=O)[O-])[C@H]3NC(C)=O)[C@H](O)[C@H]2NC(C)=O)[C@@H](CO)O[C@@H]1O
- N-Acetyl-D-glucosamine(anhydrous)N-Acetylmuramyl-tripeptide (MNXM63489; biggM:anhgm3p), C34H52N6O19, charge -2, SMILES CC(=O)NC1=COC(CO)C(OC2OC(CO)C(O)C(O)C2NC(C)=O)C1OC(C)C(=O)NC(C)C(=O)NC(CCC(=O)[O-])C(=O)NC(CCCC([NH3+])C(=O)[O-])C(=O)[O-]
- an N-acetyl-D-glucosamine-(anhydrous)-N-acetylmuramoyl-tetrapeptide (MNXM739016; metacycM:CPD0-2292), C36H57N7O18*, charge -1, SMILES [*]C([NH3+])CCC[C@H](NC(=O)CC[C@@H](NC(=O)[C@H](C)NC(=O)[C@@H](C)O[C@H]1[C@H](O[C@@H]2O[C@H](CO)[C@@H](O)[C@H](O)[C@H]2NC(C)=O)C2COC(O2)[C@@H]1NC(C)=O)C(=O)[O-])C(=O)N[C@H](C)C(=O)[O-]

The same reaction in each source database:
- ModelSEED rxn08938 (murein lytic transglycosylase (murein4p3p) (periplasm); MLTGY2pp; murein lytic transglycosylase (murein4p3p)): two linked disacharide tetrapeptide and tripeptide murein units (uncrosslinked, middle of chain) = N-Acetyl-D-glucosamine(anhydrous)N-Acetylmuramyl-tripeptide + N-Acetyl-D-glucosamine(anhydrous)N-Acetylmuramyl-tetrapeptide
